A human signalling or metabolic network element (an asterisk marks a variant)

Definition:
FASLG -> FAS -> FADD -> (RIPK1+RIPK3)

Steps:
1. FASLG activates FAS.
2. FAS activates FADD.
3. FADD activates (RIPK1+RIPK3).

Genes:
FASLG; Fas ligand (GeneID 356)
FAS; Fas cell surface death receptor (GeneID 355)
FADD; Fas associated via death domain (GeneID 8772)
RIPK1; receptor interacting serine/threonine kinase 1 (GeneID 8737)
RIPK3; receptor interacting serine/threonine kinase 3 (GeneID 11035)

The network described above: FASLG-RIPK1/3 signaling pathway
KEGG network element N01632, Homo sapiens
Type: Reference

Network maps:
Necroptosis (nt06527)

References:
Dondelinger Y et al. An evolutionary perspective on the necroptotic pathway. Trends Cell Biol 26:721-32 (2016) doi:10.1016/j.tcb.2016.06.004
Seo J et al. Necroptosis molecular mechanisms: Recent findings regarding novel necroptosis regulators. Exp Mol Med 53:1007-1017 (2021) doi:10.1038/s12276-021-00634-7
